Causal activity model. Organism: Homo sapiens.

1. hormone activity, enabled by UTS2 [PMID 10499587]
   input: UTS2R [PMID 10499587]
   occurs in: extracellular region [PMID 10499587]
   part of: Rho-activating G protein-coupled receptor signaling pathway (part of positive regulation of vascular associated smooth muscle cell proliferation) [PMID 11397774]
   directly positively regulates (+) step 2 (UTS2R G protein-coupled receptor activity) [PMID 10499587]

2. G protein-coupled receptor activity, enabled by UTS2R [PMID 25183668]
   occurs in: plasma membrane (part of vascular associated smooth muscle cell) [PMID 27715446]
   part of: Rho-activating G protein-coupled receptor signaling pathway (part of positive regulation of vascular associated smooth muscle cell proliferation) [PMID 11397774]
   indirectly positively regulates (+) step 3 (RHOA G protein activity) [PMID 11397774]

3. G protein activity, enabled by RHOA [GO_REF:0000024]
   input: ROCK2 [GO_REF:0000024]
   occurs in: cytoplasmic side of plasma membrane (part of vascular associated smooth muscle cell) [PMID 1328215]
   part of: Rho-activating G protein-coupled receptor signaling pathway (part of positive regulation of vascular associated smooth muscle cell proliferation) [GO_REF:0000024]
   directly positively regulates (+) step 4 (ROCK2 Rho-dependent protein serine/threonine kinase activity) [GO_REF:0000024]

4. Rho-dependent protein serine/threonine kinase activity, enabled by ROCK2 [GO_REF:0000024]
   occurs in: cytoplasm (part of vascular associated smooth muscle cell) [GO_REF:0000024]
   part of: positive regulation of vascular associated smooth muscle cell proliferation [GO_REF:0000024]

Gene products: RHOA, ROCK2, UTS2, UTS2R

Model: UTS2-induced vascular SMC proliferation via RHOA-ROCK2 (Human)
Curated with GO AI HUB. Human UTS2 -> UTS2R -> RHOA -> ROCK2 signaling driving vascular smooth muscle cell proliferation (Sauzeau et al. 2001 PMID:11397774); partly transferred by ISS from rat model gomodel:6ab067da00005438.
Human copy by sequence similarity (ISS, GO_REF:0000024, with rat RGD IDs) of rat model gomodel:6ab067da00005438. Core paper Sauzeau 2001 PMID:11397774 (rat aortic SMC).
RHOA unit: all ISS edges (enabled_by, has_input ROCK2, directly positively regulates ROCK2 kinase, part_of pathway, pathway part_of pos. reg. VSMC proliferation, CC part_of VSMC) use ISS ECO:0000250, GO_REF:0000024, with rat Rhoa RGD:619921, transferred from rat model gomodel:6ab067da00005438 whose experimental evidence is Sauzeau et al. 2001 PMID:11397774 (and Leung et al. 1995 PMID:7493923 for RhoA-ROCK2). Direct RhoA-ROCK2 mechanism also in Matsui et al. 1996 PMID:8641286.